Cell signaling determination of artery, vein and lymph identity
COUP-TFII in Health and Disease. Simone Polvani, et al. Cells. 2020 Jan;9(1):101. PMC7016888, F4

Cell signaling determination of artery, vein and lymph identity. COUP-TFII is one of the main determinants of vein specification. Early in differentiation, COUP-TFII, under the control of BRG-1 and ETS members (ETS-1 and ETV1), induces the expression of vein markers and represses components of the Notch pathway. Later, together with Sox18, COUP-TFII allow the expression of Prox1 and regulates lymphatic vessels differentiation. Based on References [,,,,,,,,,]. Redrawn from [], published by Elsevier, 2019.

Possible Homo sapiens genes, matched automatically to the figure's text: ETV1, SOX18, EPHB4, FOXC1, PROX1, HEY2, HEY1, HEY
Possible Mus musculus genes, matched automatically to the figure's text: Etv1, Sox18, Ephb4, Foxc1, Prox1, Hey2, Hey1
